Receptor: B1ASL3
Organism: Mus musculus

Ligands in cell-cell communication lists:
- Tnfsf4 (Tumor necrosis factor ligand superfamily member 4): listed by OmniPath ligrecextra; stimulation; PMID 12134113, 8076595, 16905106, 9488716, 11239407